XB-ART-56628: The tumor suppressor PTPRK promotes ZNRF3 internalization and is required for Wnt inhibition in the Spemann organizer. PMID:31934854
GO-CAM causal activity model. Organism: Xenopus tropicalis.
Gene products: ptprk, wnt8a, znrf3

Activities:
1. transmembrane receptor protein phosphatase activity, enabled by ptprk [sequence orthology: PMID 31934854]
   is causally upstream of or within step 3 (negative regulation of Wnt signaling pathway) [direct assay, morpholino experiment, site-directed mutagenesis phenotypic: PMID 31934854]; anterior/posterior pattern specification [direct assay, morpholino experiment, site-directed mutagenesis phenotypic: PMID 31934854]
2. ubiquitin protein ligase activity, enabled by znrf3 [sequence similarity: PMID 31934854]
   is causally upstream of or within step 3 (negative regulation of Wnt signaling pathway) [morpholino experiment: PMID 31934854]; anterior/posterior pattern specification [morpholino experiment: PMID 31934854]
3. negative regulation of Wnt signaling pathway
   is causally upstream of or within anterior/posterior pattern specification
4. activity of wnt8a [over expression analysis: PMID 31934854]
   is causally upstream of or within anterior/posterior pattern specification [over expression analysis: PMID 31934854]